EID1: pathway-derived functional interactions
Reactome functional interaction network. Organism: Homo sapiens.

- EID1 is acted on by [expression control] CEBPB.